A KEGG ortholog group

[Pathways]
- ABC transporters (map02010)

[Modules]
- Salmonella enterica pathogenicity signature, Vi antigen (M00857)

The ortholog described above: Vi polysaccharide transport system permease protein
KEGG ortholog K22922
Symbol: vexD
